The Macrocyclic Polyether Ionophore (MPI) Family (TC 2.B.5)

Transporter Classification Database family. Class 2: Electrochemical Potential-driven Transporters; subclass 2.B: Nonribosomally synthesized porters.

Macrocyclic polyethers, or crown compounds, are neutral synthetic compounds that form stable complexes with alkali metal ions and certain amino acids such as arginine. Because of their hydrophobic (or amphipathic) character, they can transport these metal ions as well as protons across biological membranes, thus dissipating ion gradients (Eisenman et al. 1973). Selectivity toward different cations varies with polyether ring size, the optimum being such that the cation just fits into the hole (Avilés-Moreno et al. 2018). The effects of the macrocyclic polyether 15-crown-5 on the ionic permeability of excitable membranes has been examined (Bogatskiĭ et al. 1984).

Ciguatoxins (CTX) and brevetoxins (BTX) are polycyclic ethereal compounds biosynthesized by the worldwide distributed planktonic and epibenthic dinoflagellates of the Gambierdiscus and Karenia genera, respectively. Ciguatera, evoked by CTXs, is a type of ichthyosarcotoxism, which involves a variety of gastrointestinal and neurological symptoms, while BTXs cause so-called neurotoxic shellfish poisoning (Shmukler and Nikishin 2017). They have a similar mechanism of action. These are the only molecules known to activate voltage-sensitive Na⁺-channels in mammals through a specific interaction with site 5 of its α-subunit which results in an increase in neuronal excitability, neurotransmitter release and impairment of synaptic vesicle recycling. Most marine ciguatoxins potentiate Nav channels, but a considerable number of them, such as gambierol and maitotoxin, have been shown to affect other ion channels. Although the extrinsic function of these toxins is probably associated with the function of a feeding deterrent, their intrinsic function is coupled with the regulation of photosynthesis via light-harvesting complex II and thioredoxin. Antagonistic effects of BTXs and brevenal may provide evidence of their participation as positive and negative regulators of this mechanism (Shmukler and Nikishin 2017).

There are many polycyclic polyether ionoporous anitmicrobial compounds. These compounds include Grisoixin (Gachon and Kergomard 1975), Emericid (Ninet et al. 1976), Alborixin (Gachon et al. 1976), Lasalocid (Minami et al. 2013) (see 2.B.14), Narasin (Riddell 2006), CP-54,883 (Cullen et al. 1987), Salinomycin (Antoszczak and Huczyński 2019), Maduramicin (Bharti et al. 2019), Monensin (see TC# 2.B.2), diterpenoids or pleuromutilins such as tiamulin, valnemulin, retapamulin and lefamulin (Paukner and Riedl 2017), Furazolidone (Zhuge et al. 2018), Tetronomycin (Keller-Juslén et al. 1982), Merrosamycins A & B (Zhuge et al. 2018), Terrosamycins A & B (Sproule et al. 2019) and Noboritomycins A & B (Keller-Juslén et al. 1978). Many of these compounds use a carrier-type mechanism to transport ions and occasionally other compounds across membranes (Gallimore 2009).

The generalized transport reaction catalyzed by MP family members is: M+ (in) M+ (out)